Curated chemical-gene interactions, Comparative Toxicogenomics Database
Organism: Mus musculus

Interactions in context:
- the compound binds to and results in increased activity of NR1I2 protein (PMID 33049310)
- the compound binds to and results in increased activity of PPARG protein (PMID 33049310)

Compound: Omite (MeSH C002771)
